Eicosapentaenoic Acid
Drosophila melanogaster, Comparative Toxicogenomics Database, MeSH D015118

Interactions in context:
- [Eicosapentaenoic Acid co-treated with Docosahexaenoic Acids] inhibits the reaction [Paraquat results in decreased expression of ALPHA-SPEC protein] (PMID 30502405)
- [Eicosapentaenoic Acid co-treated with Docosahexaenoic Acids] results in increased expression of ALPHA-SPEC protein (PMID 30502405)
- Paraquat inhibits the reaction [[Eicosapentaenoic Acid co-treated with Docosahexaenoic Acids] results in increased expression of ALPHA-SPEC protein] (PMID 30502405)
- [Eicosapentaenoic Acid co-treated with Docosahexaenoic Acids] inhibits the reaction [Paraquat results in decreased activity of CS protein] (PMID 30502405)
- [Eicosapentaenoic Acid co-treated with Docosahexaenoic Acids] inhibits the reaction [Paraquat results in decreased expression of ELAV protein] (PMID 30502405)
- [Eicosapentaenoic Acid co-treated with Docosahexaenoic Acids] results in increased expression of ELAV protein (PMID 30502405)
- Paraquat inhibits the reaction [[Eicosapentaenoic Acid co-treated with Docosahexaenoic Acids] results in increased expression of ELAV protein] (PMID 30502405)

Effects on cell and tissue processes:
- [Eicosapentaenoic Acid co-treated with Docosahexaenoic Acids] inhibits the reaction [Paraquat results in increased amyloid fibril formation], in Head (PMID 30502405)
- [Eicosapentaenoic Acid co-treated with Docosahexaenoic Acids] results in decreased amyloid fibril formation, in Head (PMID 30502405)
- Paraquat inhibits the reaction [[Eicosapentaenoic Acid co-treated with Docosahexaenoic Acids] results in decreased amyloid fibril formation], in Head (PMID 30502405)
- [Eicosapentaenoic Acid co-treated with Docosahexaenoic Acids] affects hydrogen peroxide biosynthetic process, in Head (PMID 30502405)
- [Eicosapentaenoic Acid co-treated with Docosahexaenoic Acids] affects the reaction [Paraquat affects hydrogen peroxide biosynthetic process], in Head (PMID 30502405)
- [Eicosapentaenoic Acid co-treated with Docosahexaenoic Acids] inhibits the reaction [Paraquat results in increased lactate biosynthetic process], in Head (PMID 30502405)
- [Eicosapentaenoic Acid co-treated with Docosahexaenoic Acids] inhibits the reaction [Paraquat results in decreased NADH dehydrogenase (ubiquinone) activity], in Head, Mitochondria (PMID 30502405)
- [Eicosapentaenoic Acid co-treated with Docosahexaenoic Acids] results in increased NADH dehydrogenase (ubiquinone) activity, in Head, Mitochondria (PMID 30502405)
- Paraquat inhibits the reaction [[Eicosapentaenoic Acid co-treated with Docosahexaenoic Acids] results in increased NADH dehydrogenase (ubiquinone) activity], in Head, Mitochondria (PMID 30502405)
